Data on one enzyme class from the literature (BRENDA)

Carter, M.; Zhang, X.; Huang, H.; Bouvier, J.; Francisco, B.; Vetting, M.; Al-Obaidi, N.; Bonanno, J.; Ghosh, A.; Zallot, R.; Andersen, H.; Almo, S.; Gerlt, J. Functional assignment of multiple catabolic pathways for D-apiose article (2018), Nat. Chem. Biol., 14, 696-705 .
Organisms: Paraburkholderia graminis, Paraburkholderia graminis C4D1M
Natural substrates and products: ATP + 3-oxoisoapionate -> ADP + 3-oxoisoapionate 4-phosphate [Paraburkholderia graminis, Paraburkholderia graminis C4D1M]
Metals and ions: Mg2+ (2 mM used in assay conditions) [Paraburkholderia graminis]

Enzyme: EC 2.7.1.231: 3-oxoisoapionate kinase.
MetaCyc pathways: D-apionate degradation II (RLP decarboxylase); D-apionate degradation III (RLP transcarboxylase/hydrolase)
Carter 2018, Protein: oiaK (B1G889) [Paraburkholderia graminis, Paraburkholderia graminis C4D1M]
Carter 2018, Names used: 3-oxo-isoapionate kinase [Paraburkholderia graminis]